Stress-response pathways are altered in the hippocampus of chronic alcoholics
Stress-response pathways are altered in the hippocampus of chronic alcoholics. Jeanette N. McClintick, et al. Alcohol. ;47(7):10.1016/j.alcohol.2013.07.002. PMC3836826, F3

Ethanol intake increases cortisol and activates NF-κB via Toll-like receptor 4 (TLR4). NF-κB activation increases innate immune activity. Hippocampal neurogenesis is inhibited via NFκB. NR4A2 represses NF-κB transactivation of other genes. When stress cannot be resolved by the eIF2 pathway, transcription of TXNIP is increased which also increases NF-κB transactivation. Red and Green vertical arrows indicate pathways, genes, or signaling molecules that have increased/decreased expression or activity in the hippocampus of alcoholics.

Possible Homo sapiens genes, matched automatically to the figure's text: TLR4, TXNIP, IL1B, IL6
